A drug

Properties:
  Formula: C19H16ClFN3O5S. Na. H2O
  Exact mass: 493.0487
  Mol weight: 493.87

Efficacy:
  Antibacterial, Cell wall biosynthesis inhibitor

Targets:
  penicillin binding protein

Pathways of the targets:
  Peptidoglycan biosynthesis (ko00550)

Interactions:
  Drug interaction

Class:
  Antibacterial
  DG01710  beta-Lactam antibiotic
  DG01713  Penicillin skeleton group
  DG01480  Penicillin
  DG01779  beta-Lactamase resistant penicillin

This drug is Flucloxacillin sodium (JAN).
KEGG drug D01249
Also called: Flucloxacillin sodium hydrate; Floxapen (TN)

Classification:
  Anatomical Therapeutic Chemical (ATC) classification > J ANTIINFECTIVES FOR SYSTEMIC USE > J01 ANTIBACTERIALS FOR SYSTEMIC USE > J01C BETA-LACTAM ANTIBACTERIALS, PENICILLINS > J01CF Beta-lactamase resistant penicillins > J01CF05 Flucloxacillin
  Drug groups > Antibacterial > DG01710  beta-Lactam antibiotic > DG01713  Penicillin skeleton group > DG01480  Penicillin > DG00543  Flucloxacillin
  Drug groups > Antibacterial > DG01779  beta-Lactamase resistant penicillin > DG00543  Flucloxacillin
  Antimicrobials > Antibacterials > Cell wall biosynthesis inhibitor, beta-lactam > beta-Lactamase resistant penicillin

Comment:
  ATC code: J01CF05
  Chemical structure group: DG00543

Cross-references:
  CAS: 34214-51-2
  PubChem: 7848312
  LigandBox: D01249
